MNXR156526: Lipopolysaccharide with a very long O-antigenconsisting of 15 repeat unitsgroup O:45 export

Reaction: Periplasmic lipopolysaccharide group O:45 with a very long O antigen polysaccharide [side 1] = Periplasmic lipopolysaccharide group O:45 with a very long O antigen polysaccharide [side 2]
Mass and charge balanced. Transport between compartments.

The same reaction in each source database:
- BiGG EX_LPS45_VL_e (Lipopolysaccharide with a very long O-antigenconsisting of 15 repeat unitsgroup O:45 export): Periplasmic lipopolysaccharide group O:45 with a very long O antigen polysaccharide [model boundary] = Periplasmic lipopolysaccharide group O:45 with a very long O antigen polysaccharide [extracellular]
- BiGG LPS45TVL (Lipopolysaccharide with very long O-antigen consisting of 100 repeat units group O:45 lpt translocase via ATP binding cassette): Periplasmic lipopolysaccharide group O:45 with a very long O antigen polysaccharide [extracellular] = Periplasmic lipopolysaccharide group O:45 with a very long O antigen polysaccharide [periplasm]
